Human-GEM: Drug metabolism (part 4 of 4)
Organism: Homo sapiens
572 reactions and 54 genes.

- 4-beta-OH-gliclazide [cytosol] <=> 4-beta-OH-gliclazide [extracellular]. excretion of 4-beta-OH-gliclazide into hepatic vein, no gene assigned. PMID 8825191.
- H+ + NADPH + O2 + Gliclazide => H2O + NADP+ + 4-beta-OH-gliclazide in the endoplasmic reticulum. oxidation of gliclazide to 4-beta-OH-gliclazide in hepatocytes, no gene assigned. PMID 18204476, 1794262, 17517049, 8825191, 3984386.
- 4-beta-OH-gliclazide [endoplasmic reticulum] <=> 4-beta-OH-gliclazide [cytosol]. 4BHGLZitr, no gene assigned.
- 4-OH-midazolam-glucuronide [cytosol] <=> 4-OH-midazolam-glucuronide [extracellular]. efflux of 4-OH-midazolam-glucuronide into hepatic vein, no gene assigned. PMID 18256203, 7199324.
- UDP-glucuronate + 4-OH-midazolam => H+ + UDP + 4-OH-midazolam-glucuronide in the endoplasmic reticulum. glucuronidation of 4-OH-midazolam in enterocytes (EC 2.4.1.17), encoded by UGT2B4 or UGT2B7 or UGT1A4. PMID 8689807, 3196361, 8185679, 18256203, 17998299.
- 4-OH-midazolam-glucuronide [endoplasmic reticulum] <=> 4-OH-midazolam-glucuronide [cytosol]. 4HMDGLUCitr, no gene assigned.
- H+ + NADPH + O2 + Midazolam => H2O + NADP+ + 4-OH-midazolam in the endoplasmic reticulum. oxidation of midazolam to 4-OH-midazolam in hepatocytes (EC 1.14.13.-, 1.14.14.1), encoded by CYP3A5 or CYP3A4. PMID 8689807, 3196361, 8185679, 18256203, 17635335.
- 4-OH-midazolam [endoplasmic reticulum] <=> 4-OH-midazolam [cytosol]. 4OHMDZitr, no gene assigned.
- 4-OH-midazolam [cytosol] <=> 4-OH-midazolam [extracellular]. efflux of 4-OH-midazolam into hepatic vein, no gene assigned. PMID 18256203, 7199324.
- ATP [cytosol] + H2O [cytosol] + 6-alpha-OH-gliclazide [cytosol] => ADP [cytosol] + H+ [cytosol] + Pi [cytosol] + 6-alpha-OH-gliclazide [extracellular]. excretion of 6-alpha-OH-gliclazide into bile, no gene assigned. PMID 1794262.
- 6-alpha-OH-gliclazide [cytosol] <=> 6-alpha-OH-gliclazide [extracellular]. excretion of 6-alpha-OH-gliclazide into hepatic vein, no gene assigned. PMID 8825191.
- H+ + NADPH + O2 + Gliclazide => H2O + NADP+ + 6-alpha-OH-gliclazide in the endoplasmic reticulum. oxidation of gliclazide to 6-alpha-OH-gliclazide in hepatocytes, no gene assigned. PMID 18204476, 1794262, 17517049, 8825191, 3984386.
- 6-alpha-OH-gliclazide [endoplasmic reticulum] <=> 6-alpha-OH-gliclazide [cytosol]. 6AHGLZitr, no gene assigned.
- ATP [cytosol] + H2O [cytosol] + 6-beta-OH-gliclazide [cytosol] => ADP [cytosol] + H+ [cytosol] + Pi [cytosol] + 6-beta-OH-gliclazide [extracellular]. excretion of 6-beta-OH-gliclazide into bile, no gene assigned. PMID 1794262.
- 6-beta-OH-gliclazide [cytosol] <=> 6-beta-OH-gliclazide [extracellular]. excretion of 6-beta-OH-gliclazide into hepatic vein, no gene assigned. PMID 8825191.
- ATP [cytosol] + H2O [cytosol] + 6-beta-OH-gliclazide-glucuronide [cytosol] => ADP [cytosol] + H+ [cytosol] + Pi [cytosol] + 6-beta-OH-gliclazide-glucuronide [extracellular]. excretion of 6-beta-OH-gliclazide-glucuronide into bile, no gene assigned. PMID 1794262.
- 6-beta-OH-gliclazide-glucuronide [cytosol] <=> 6-beta-OH-gliclazide-glucuronide [extracellular]. excretion of 6-beta-OH-gliclazide-glucuronide into hepatic vein, no gene assigned. PMID 8825191.
- UDP-glucuronate + 6-beta-OH-gliclazide => H+ + UDP + 6-beta-OH-gliclazide-glucuronide in the endoplasmic reticulum. glucuronidation of 6-beta-OH-gliclazide-glucuronide in hepatocytes, no gene assigned. PMID 3984386.
- 6-beta-OH-gliclazide-glucuronide [endoplasmic reticulum] <=> 6-beta-OH-gliclazide-glucuronide [cytosol]. 6BHGLZGLCitr, no gene assigned.
- H+ + NADPH + O2 + Gliclazide => H2O + NADP+ + 6-beta-OH-gliclazide in the endoplasmic reticulum. oxidation of gliclazide to 6-beta-OH-gliclazide in hepatocytes (EC 1.14.13.-, 1.14.14.1), encoded by CYP2D6 or CYP2C9 or CYP2C8 or CYP2C19. PMID 18204476, 1794262, 17517049, 8825191, 3984386.
- 6-beta-OH-gliclazide [endoplasmic reticulum] <=> 6-beta-OH-gliclazide [cytosol]. 6BHGLZitr, no gene assigned.
- ATP [cytosol] + H2O [cytosol] + 7-alpha-OH-gliclazide [cytosol] => ADP [cytosol] + H+ [cytosol] + Pi [cytosol] + 7-alpha-OH-gliclazide [extracellular]. excretion of 7-alpha-OH-gliclazide into bile, no gene assigned. PMID 1794262.
- 7-alpha-OH-gliclazide [cytosol] <=> 7-alpha-OH-gliclazide [extracellular]. excretion of 7-alpha-OH-gliclazide into hepatic vein, no gene assigned. PMID 8825191.
- H+ + NADPH + O2 + Gliclazide => H2O + NADP+ + 7-alpha-OH-gliclazide in the endoplasmic reticulum. oxidation of gliclazide to 7-alpha-OH-gliclazide in hepatocytes, no gene assigned. PMID 18204476, 1794262, 17517049, 8825191, 3984386.
- 7-alpha-OH-gliclazide [endoplasmic reticulum] <=> 7-alpha-OH-gliclazide [cytosol]. 7AHGLZitr, no gene assigned.
- ATP [cytosol] + H2O [cytosol] + 7-beta-OH-gliclazide [cytosol] => ADP [cytosol] + H+ [cytosol] + Pi [cytosol] + 7-beta-OH-gliclazide [extracellular]. excretion of 7-beta-OH-gliclazide into bile, no gene assigned. PMID 1794262.
- 7-beta-OH-gliclazide [cytosol] <=> 7-beta-OH-gliclazide [extracellular]. excretion of 7-beta-OH-gliclazide into hepatic vein, no gene assigned. PMID 8825191.
- ATP [cytosol] + H2O [cytosol] + 7-beta-OH-gliclazide-glucuronide [cytosol] => ADP [cytosol] + H+ [cytosol] + Pi [cytosol] + 7-beta-OH-gliclazide-glucuronide [extracellular]. excretion of 7-beta-OH-gliclazide-glucuronide into bile, no gene assigned. PMID 1794262.
- 7-beta-OH-gliclazide-glucuronide [cytosol] <=> 7-beta-OH-gliclazide-glucuronide [extracellular]. excretion of 7-beta-OH-gliclazide-glucuronide into hepatic vein, no gene assigned. PMID 8825191.
- UDP-glucuronate + 7-beta-OH-gliclazide => H+ + UDP + 7-beta-OH-gliclazide-glucuronide in the endoplasmic reticulum. glucuronidation of 7-beta-OH-gliclazide-glucuronide in hepatocytes, no gene assigned. PMID 3984386.
- 7-beta-OH-gliclazide-glucuronide [endoplasmic reticulum] <=> 7-beta-OH-gliclazide-glucuronide [cytosol]. 7BHGLZGLCitr, no gene assigned.
- H+ + NADPH + O2 + Gliclazide => H2O + NADP+ + 7-beta-OH-gliclazide in the endoplasmic reticulum. oxidation of gliclazide to 7-beta-OH-gliclazide in hepatocytes (EC 1.14.13.-, 1.14.14.1), encoded by CYP2C9 or CYP2C8 or CYP2C19. PMID 18204476, 1794262, 17517049, 8825191, 3984386.
- 7-beta-OH-gliclazide [endoplasmic reticulum] <=> 7-beta-OH-gliclazide [cytosol]. 7BHGLZitr, no gene assigned.
- ATP [cytosol] + H2O [cytosol] + acetaminophen/paracetamol [cytosol] => ADP [cytosol] + H+ [cytosol] + Pi [cytosol] + acetaminophen/paracetamol [extracellular]. efflux of acetaminophen by P-gp from the enterocytes into lumen (EC 7.6.2.2), encoded by ABCB1. PMID 16930294, 20955690.
- acetaminophen/paracetamol [extracellular] <=> acetaminophen/paracetamol [cytosol]. uptake of acetaminophen by enterocytes, no gene assigned. PMID 8165189, 34689.
- acetaminophen/paracetamol [cytosol] <=> acetaminophen/paracetamol [endoplasmic reticulum]. ACMPitr, no gene assigned.
- UDP-glucuronate + acetaminophen/paracetamol => H+ + UDP + Acetaminophen glucuronide in the endoplasmic reticulum. glucuronidation of acetaminophen in hepatocytes (EC 2.4.1.17), encoded by UGT1A6 or UGT1A9 or UGT1A1. PMID 11714888, 11215692.
- Acetaminophen glucuronide [endoplasmic reticulum] <=> Acetaminophen glucuronide [cytosol]. ACMPGLUitr, no gene assigned.
- ATP [cytosol] + H2O [cytosol] + Acetaminophen glucuronide [cytosol] => ADP [cytosol] + H+ [cytosol] + Pi [cytosol] + Acetaminophen glucuronide [extracellular]. efflux of acetaminophen-glucuronide-conjugate from enterocytes into portal blood, encoded by ABCC3. https://link.springer.com/chapter/10.1007/978-1-4419-0840-7_2
- ATP [cytosol] + H2O [cytosol] + Acetaminophen glucuronide [extracellular] => ADP [cytosol] + H+ [cytosol] + Pi [cytosol] + Acetaminophen glucuronide [cytosol]. uptake of acetaminophen-glucuronide-conjugate by the hepatocytes, encoded by ABCC3. https://link.springer.com/chapter/10.1007/978-1-4419-0840-7_2
- H+ + NADPH + O2 + acetaminophen/paracetamol => 2 H2O + NADP+ + NAPQI in the endoplasmic reticulum. NAPQIhr, no gene assigned.
- 5 H+ + 6 NADPH + O2 + PAPS + SAM + NAPQI => 5 H2O + 6 NADP+ + PAP + SAH + thiomethyl-conjugate-acetaminophen in the endoplasmic reticulum. TMACMPhr, no gene assigned.
- UDP-glucuronate + thiomethyl-conjugate-acetaminophen => H+ + UDP + glucuronide-thiomethyl-acetaminophen conjugate in the endoplasmic reticulum. glucuronidation of thiomethyl-acetaminophen conjugate in hepatocytes, no gene assigned. PMID 1026559.
- H+ + NADPH + O2 + thiomethyl-conjugate-acetaminophen => H2O + NADP+ + thiomethyl-sulphoxide-conjugate-acetaminophen in the endoplasmic reticulum. formation of thiomethyl-sulphoxide-conjugate of acetaminophen in hepatocytes, no gene assigned. PMID 11215692.
- UDP-glucuronate + thiomethyl-sulphoxide-conjugate-acetaminophen => H+ + UDP + thiomethyl-sulphoxide-acetaminophen-glucuronide in the endoplasmic reticulum. glucuronidation of thiomethyl-sulphoxide-conjugate of acetaminophen in hepatocytes, no gene assigned. PMID 1026559.
- thiomethyl-sulphoxide-conjugate-acetaminophen [endoplasmic reticulum] <=> thiomethyl-sulphoxide-conjugate-acetaminophen [cytosol]. THSACMPitr, no gene assigned.
- thiomethyl-conjugate-acetaminophen [endoplasmic reticulum] <=> thiomethyl-conjugate-acetaminophen [cytosol]. TMACMPitr, no gene assigned.
- ATP [cytosol] + H2O [cytosol] + acetaminophen/paracetamol [extracellular] => ADP [cytosol] + H+ [cytosol] + Pi [cytosol] + acetaminophen/paracetamol [cytosol]. uptake of acetaminophen by the hepatocytes, encoded by ABCC3. https://link.springer.com/chapter/10.1007/978-1-4419-0840-7_2
- acetaminophen-glutathione-conjugate [extracellular] <=> acetaminophen-glutathione-conjugate [cytosol]. uptake of acetaminophen-glutathione-conjugate into the enterocytes, no gene assigned. PMID 533560.
- ATP [cytosol] + H2O [cytosol] + acetaminophen-glutathione-conjugate [cytosol] => ADP [cytosol] + H+ [cytosol] + Pi [cytosol] + acetaminophen-glutathione-conjugate [extracellular]. efflux of acetaminophen-glutathione-conjugate from enterocytes into portal blood, encoded by ABCC3. https://link.springer.com/chapter/10.1007/978-1-4419-0840-7_2
- ATP [cytosol] + H2O [cytosol] + acetaminophen-glutathione-conjugate [extracellular] => ADP [cytosol] + H+ [cytosol] + Pi [cytosol] + acetaminophen-glutathione-conjugate [cytosol]. uptake of acetaminophen-glutathione-conjugate by the hepatocytes, encoded by ABCC3. https://link.springer.com/chapter/10.1007/978-1-4419-0840-7_2
- acetaminophen-glutathione-conjugate [cytosol] <=> acetaminophen-glutathione-conjugate [endoplasmic reticulum]. ACMPGLUTitr, no gene assigned.
- 2 H2O + acetaminophen-glutathione-conjugate => glutamate + glycine + cysteine-conjugate-acetaminophen in the endoplasmic reticulum. ACMPGLUTTRsc, no gene assigned.
- glycine [endoplasmic reticulum] <=> glycine [cytosol]. GLYitr, no gene assigned.
- cysteine-conjugate-acetaminophen [endoplasmic reticulum] <=> cysteine-conjugate-acetaminophen [cytosol]. CYSACMPitr, no gene assigned.
- acetyl-CoA + cysteine-conjugate-acetaminophen => CoA + H+ + acetaminophen-mercapturate-conjugate/N-acetyl-cysteine-acetaminophen in the cytosol. acetylation of cysteine-conjugate-acetaminophen in hepatocytes, no gene assigned. PMID 11215692.
- ATP [cytosol] + H2O [cytosol] + acetaminophen-mercapturate-conjugate/N-acetyl-cysteine-acetaminophen [cytosol] => ADP [cytosol] + H+ [cytosol] + Pi [cytosol] + acetaminophen-mercapturate-conjugate/N-acetyl-cysteine-acetaminophen [extracellular]. ATP-driven transport of acetaminophen-mercapturate-conjugate/N-acetyl-cysteine-acetaminophen (cytosol to extracellular), encoded by ABCC3. https://link.springer.com/chapter/10.1007/978-1-4419-0840-7_2
- ATP [cytosol] + H2O [cytosol] + acetaminophen-mercapturate-conjugate/N-acetyl-cysteine-acetaminophen [extracellular] => ADP [cytosol] + H+ [cytosol] + Pi [cytosol] + acetaminophen-mercapturate-conjugate/N-acetyl-cysteine-acetaminophen [cytosol]. uptake of acetaminophen-mercapturate-conjugate by the hepatocytes, encoded by ABCC3. https://link.springer.com/chapter/10.1007/978-1-4419-0840-7_2
- ATP [cytosol] + H2O [cytosol] + cysteine-conjugate-acetaminophen [cytosol] => ADP [cytosol] + H+ [cytosol] + Pi [cytosol] + cysteine-conjugate-acetaminophen [extracellular]. efflux of cysteine-conjugate-acetaminophen into hepatic vein, no gene assigned. PMID 1026559, 11215692.
- H+ + NADPH + O2 + AM1 (cyclosporine) => H2O + NADP+ + AM19 (cyclosporine) in the endoplasmic reticulum. alternative pathway for formation of AM19 from AM1 in hepatocytes (EC 1.14.13.-, 1.14.14.1), encoded by CYP3A5 or CYP3A4. PMID 8595701.
- AM19 (cyclosporine) [endoplasmic reticulum] <=> AM19 (cyclosporine) [cytosol]. AM19CSitr, no gene assigned.
- ATP [cytosol] + H2O [cytosol] + AM19 (cyclosporine) [cytosol] => ADP [cytosol] + H+ [cytosol] + Pi [cytosol] + AM19 (cyclosporine) [extracellular]. efflux of AM19-cyclosporine into bile, no gene assigned. PMID 8361996, 8595701, 3276417, 1788988. https://link.springer.com/chapter/10.1007/978-1-4419-0840-7_2
- AM19 (cyclosporine) [cytosol] <=> AM19 (cyclosporine) [extracellular]. efflux of AM19-cyclosporine into hepatic vein, no gene assigned. PMID 8361996, 8595701, 3276417, 1788988. https://link.springer.com/chapter/10.1007/978-1-4419-0840-7_2
- H+ + NADPH + O2 + AM9 (cyclosporine) => H2O + NADP+ + AM19 (cyclosporine) in the endoplasmic reticulum. oxidation of AM9 to AM19 (cyclosporine) in hepatocytes, no gene assigned. PMID 8361996, 2568911, 10503812.
- H+ + SAH + AM1A (cyclosporine) => SAM + AM1A4N (cyclosporine) in the cytosol. demethylation of AM1A to AM1A4N in hepatocytes, no gene assigned. PMID 8361996, 2568911, 10503812.
- ATP [cytosol] + H2O [cytosol] + AM1A4N (cyclosporine) [cytosol] => ADP [cytosol] + H+ [cytosol] + Pi [cytosol] + AM1A4N (cyclosporine) [extracellular]. efflux of AM1A4N-cyclosporine into bile, no gene assigned. PMID 1788988, 8361996, 8595701, 3276417. https://link.springer.com/chapter/10.1007/978-1-4419-0840-7_2
- O2 + AM1c (cyclosporine) => H+ + H2O + AM1Ac (cyclosporine) in the endoplasmic reticulum. oxidation of AM1c to AM1Ac in hepatocytes (alternative mechanism), no gene assigned. PMID 8595701, 8361996.
- NADPH + O2 + AM1AL (cyclosporine) => H2O + NADP+ + AM1A (cyclosporine) in the endoplasmic reticulum. formation of AM1A-cyclosporine in hepatocytes, no gene assigned. PMID 8361996, 2568911, 10503812.
- AM1A (cyclosporine) [endoplasmic reticulum] <=> AM1A (cyclosporine) [cytosol]. AM1ACSitr, no gene assigned.
- ATP [cytosol] + H2O [cytosol] + AM1A (cyclosporine) [cytosol] => ADP [cytosol] + H+ [cytosol] + Pi [cytosol] + AM1A (cyclosporine) [extracellular]. efflux of AM1A-cyclosporine into bile, no gene assigned. PMID 8361996, 8595701, 3276417, 1788988. https://link.springer.com/chapter/10.1007/978-1-4419-0840-7_2
- AM1A (cyclosporine) [cytosol] <=> AM1A (cyclosporine) [extracellular]. efflux of AM1A (cyclosporine) into portal blood, no gene assigned. PMID 8849485, 1389941, 8361996, 8595701.
- NADP+ + AM1 (cyclosporine) => H+ + NADPH + AM1AL (cyclosporine) in the cytosol. formation of AM1AL-cyclosporine in hepatocytes, no gene assigned. PMID 8361996, 2568911, 10503812.
- ATP [cytosol] + H2O [cytosol] + AM1AL (cyclosporine) [cytosol] => ADP [cytosol] + H+ [cytosol] + Pi [cytosol] + AM1AL (cyclosporine) [extracellular]. efflux of AM1AL-cyclosporine into bile, no gene assigned. PMID 1788988, 8361996, 8595701, 3276417. https://link.springer.com/chapter/10.1007/978-1-4419-0840-7_2
- AM1AL (cyclosporine) [cytosol] <=> AM1AL (cyclosporine) [extracellular]. efflux of AM1AL (cyclosporine) into portal blood, no gene assigned. PMID 8849485, 1389941, 8361996, 8595701.
- AM1AL (cyclosporine) [cytosol] <=> AM1AL (cyclosporine) [endoplasmic reticulum]. AM1ALCSitr, no gene assigned.
- H+ + SAH + AM1c9 (cyclosporine) => SAM + AM1c4N9 (cyclosporine) in the cytosol. demethylation of AM1c9 to AM1c4N9 in hepatocytes (alternative mechanism), no gene assigned. PMID 8595701, 8361996.
- ATP [cytosol] + H2O [cytosol] + AM1c4N9 (cyclosporine) [cytosol] => ADP [cytosol] + H+ [cytosol] + Pi [cytosol] + AM1c4N9 (cyclosporine) [extracellular]. efflux of AM1c4N9-cyclosporine into bile, no gene assigned. PMID 1788988, 8361996, 8595701, 3276417. https://link.springer.com/chapter/10.1007/978-1-4419-0840-7_2
- H+ + NADPH + O2 + AM1c (cyclosporine) => H2O + NADP+ + AM1c9 (cyclosporine) in the endoplasmic reticulum. oxidation of AM1c to AM1c9 in hepatocytes (alternative mechanism), no gene assigned. PMID 8595701, 8361996.
- AM1c9 (cyclosporine) [endoplasmic reticulum] <=> AM1c9 (cyclosporine) [cytosol]. AM1C9CSitr, no gene assigned.
- ATP [cytosol] + H2O [cytosol] + AM1c9 (cyclosporine) [cytosol] => ADP [cytosol] + H+ [cytosol] + Pi [cytosol] + AM1c9 (cyclosporine) [extracellular]. efflux of AM1c9-cyclosporine into bile, no gene assigned. PMID 8361996, 8595701, 3276417, 1788988. https://link.springer.com/chapter/10.1007/978-1-4419-0840-7_2
- AM1c9 (cyclosporine) [cytosol] <=> AM1c9 (cyclosporine) [extracellular]. efflux of AM1c9-cyclosporine into hepatic vein, no gene assigned. PMID 8361996, 8595701, 3276417, 1788988. https://link.springer.com/chapter/10.1007/978-1-4419-0840-7_2
- H+ + NADPH + O2 + cyclosporine => H2O + NADP+ + AM1c (cyclosporine) in the endoplasmic reticulum. oxidation of cyclosporine to AM1c in hepatocytes, no gene assigned. PMID 8361996, 2568911, 10503812.
- UDP-glucuronate + AM1c (cyclosporine) => H+ + UDP + AM1c-glucuronide (cyclosporine) in the endoplasmic reticulum. glucuronidation of AM1c in hepatocytes, no gene assigned. PMID 8361996.
- AM1c (cyclosporine) [endoplasmic reticulum] <=> AM1c (cyclosporine) [cytosol]. AM1CCSitr, no gene assigned.
- ATP [cytosol] + H2O [cytosol] + AM1c (cyclosporine) [cytosol] => ADP [cytosol] + H+ [cytosol] + Pi [cytosol] + AM1c (cyclosporine) [extracellular]. efflux of AM1c-cyclosporine into bile, no gene assigned. PMID 8361996, 8595701, 3276417, 1788988. https://link.springer.com/chapter/10.1007/978-1-4419-0840-7_2
- AM1c (cyclosporine) [cytosol] <=> AM1c (cyclosporine) [extracellular]. efflux of AM1c-cyclosporine into hepatic vein, no gene assigned. PMID 8361996, 8595701, 3276417, 1788988. https://link.springer.com/chapter/10.1007/978-1-4419-0840-7_2
- H+ + NADPH + O2 + cyclosporine => H2O + NADP+ + AM1 (cyclosporine) in the endoplasmic reticulum. oxidation of cyclosporine to AM1 in hepatocytes (EC 1.14.13.-, 1.14.14.1), encoded by CYP3A5 or CYP3A4. PMID 8361996, 2568911, 10503812.
- AM1 (cyclosporine) [endoplasmic reticulum] <=> AM1 (cyclosporine) [cytosol]. AM1CSAitr, no gene assigned.
- AM1 (cyclosporine) [cytosol] <=> AM1 (cyclosporine) [extracellular]. efflux of AM1 (cyclosporine) into portal blood, no gene assigned. PMID 8849485, 1389941, 8361996, 8595701.
- ATP [cytosol] + H2O [cytosol] + AM1 (cyclosporine) [cytosol] => ADP [cytosol] + H+ [cytosol] + Pi [cytosol] + AM1 (cyclosporine) [extracellular]. efflux of AM1-cyclosporine into bile, no gene assigned. PMID 8361996, 8595701, 3276417, 1788988. https://link.springer.com/chapter/10.1007/978-1-4419-0840-7_2
- H+ + SAH + AM9 (cyclosporine) => SAM + AM4N9 (cyclosporine) in the cytosol. demethylation of AM9 to AM4N9 in hepatocytes, no gene assigned. PMID 8361996, 2568911, 10503812.
- AM4N9 (cyclosporine) [cytosol] <=> AM4N9 (cyclosporine) [extracellular]. efflux of AM4N9-cyclosporine into hepatic vein, no gene assigned. PMID 8361996, 8595701, 3276417, 1788988. https://link.springer.com/chapter/10.1007/978-1-4419-0840-7_2
- ATP [cytosol] + H2O [cytosol] + AM4N9 (cyclosporine) [cytosol] => ADP [cytosol] + H+ [cytosol] + Pi [cytosol] + AM4N9 (cyclosporine) [extracellular]. efflux of AM4N9-cyclosporine into bile, no gene assigned. PMID 8361996, 8595701, 3276417, 1788988. https://link.springer.com/chapter/10.1007/978-1-4419-0840-7_2
- AM4N9 (cyclosporine) [endoplasmic reticulum] <=> AM4N9 (cyclosporine) [cytosol]. AM4N9CSitr, no gene assigned.
- H+ + NADPH + O2 + AM4N (cyclosporine) => H2O + NADP+ + AM4N9 (cyclosporine) in the endoplasmic reticulum. oxidation of AM4N to AM4N9 in hepatocytes, no gene assigned. PMID 8361996, 2568911, 10503812.
- H+ + SAH + cyclosporine => SAM + AM4N (cyclosporine) in the cytosol. demethylation of cyclosporine to AM4N in hepatocytes, no gene assigned. PMID 8361996, 2568911, 10503812.
- ATP [cytosol] + H2O [cytosol] + AM4N (cyclosporine) [cytosol] => ADP [cytosol] + H+ [cytosol] + Pi [cytosol] + AM4N (cyclosporine) [extracellular]. efflux of AM4N-cyclosporine into bile, no gene assigned. PMID 8361996, 8595701, 3276417, 1788988. https://link.springer.com/chapter/10.1007/978-1-4419-0840-7_2
- AM4N (cyclosporine) [cytosol] <=> AM4N (cyclosporine) [extracellular]. efflux of AM4N (cyclosporine) into portal blood, no gene assigned. PMID 8849485, 1389941, 8361996, 8595701.
- AM4N (cyclosporine) [cytosol] <=> AM4N (cyclosporine) [endoplasmic reticulum]. AM4NCSitr, no gene assigned.
- H+ + NADPH + O2 + cyclosporine => H2O + NADP+ + AM9 (cyclosporine) in the endoplasmic reticulum. oxidation of cyclosporine to AM9 in hepatocytes (EC 1.14.13.-, 1.14.14.1), encoded by CYP3A5 or CYP3A4. PMID 8361996, 2568911, 10503812.
- AM9 (cyclosporine) [endoplasmic reticulum] <=> AM9 (cyclosporine) [cytosol]. AM9CSAitr, no gene assigned.
- ATP [cytosol] + H2O [cytosol] + AM9 (cyclosporine) [cytosol] => ADP [cytosol] + H+ [cytosol] + Pi [cytosol] + AM9 (cyclosporine) [extracellular]. efflux of AM9-cyclosporine into bile, no gene assigned. PMID 8361996, 8595701, 3276417, 1788988. https://link.springer.com/chapter/10.1007/978-1-4419-0840-7_2
- AM9 (cyclosporine) [cytosol] <=> AM9 (cyclosporine) [extracellular]. efflux of AM9 (cyclosporine) into portal blood, no gene assigned. PMID 8849485, 1389941, 8361996, 8595701.
- ATP [cytosol] + H2O [cytosol] + carboxy-gliclazide [cytosol] => ADP [cytosol] + H+ [cytosol] + Pi [cytosol] + carboxy-gliclazide [extracellular]. excretion of carboxy-gliclazide into bile, no gene assigned. PMID 1794262.
- carboxy-gliclazide [cytosol] <=> carboxy-gliclazide [extracellular]. excretion of carboxy-gliclazide into hepatic vein, no gene assigned. PMID 8825191.
- O2 + Methyl-hydroxy-gliclazide => H+ + H2O + carboxy-gliclazide in the endoplasmic reticulum. oxidation of methyl-hydroxy-gliclazide to carboxy-gliclazide in hepatocytes, no gene assigned. PMID 18204476, 1794262, 17517049, 8825191, 3984386.
- carboxy-gliclazide [endoplasmic reticulum] <=> carboxy-gliclazide [cytosol]. CRGLZitr, no gene assigned.
- cyclosporine [extracellular] <=> cyclosporine [cytosol]. uptake of cyclosporine by the enterocytes, no gene assigned. PMID 1540489.
- ATP [cytosol] + H2O [cytosol] + cyclosporine [cytosol] => ADP [cytosol] + H+ [cytosol] + Pi [cytosol] + cyclosporine [extracellular]. efflux of cyclosporine by P-gp from the enterocytes into lumen (EC 7.6.2.2), encoded by ABCB1. PMID 20103563.
- cyclosporine [cytosol] <=> cyclosporine [endoplasmic reticulum]. CSAitr, no gene assigned.
- ATP [cytosol] + H2O [cytosol] + dehydro-gliclazide [cytosol] => ADP [cytosol] + H+ [cytosol] + Pi [cytosol] + dehydro-gliclazide [extracellular]. excretion of dehydro-gliclazide into bile, no gene assigned. PMID 1794262.
- dehydro-gliclazide [cytosol] <=> dehydro-gliclazide [extracellular]. excretion of dehydro-gliclazide into hepatic vein, no gene assigned. PMID 8825191.
- NADP+ + Gliclazide => H+ + NADPH + dehydro-gliclazide in the cytosol. dehydrogenation of gliclazide to dehydro-gliclazide in hepatocytes, no gene assigned. PMID 8825191.
- 3 H+ + O2 + 3 SAH + Tacrolimus => 3 SAM + 31-O-Desmethyl,19-Hydroxy,37, 39-Epoxy-tacrolimus in the endoplasmic reticulum. formation of epoxy derivative of tacrolimus in hepatocytes, no gene assigned. PMID 12190331, 7536652, 17965516, 16501005.
- ATP [cytosol] + H2O [cytosol] + Gliclazide [cytosol] => ADP [cytosol] + H+ [cytosol] + Pi [cytosol] + Gliclazide [extracellular]. excretion of gliclazide into bile, no gene assigned. PMID 1794262.
- Gliclazide [extracellular] <=> Gliclazide [cytosol]. uptake of gliclazide into enterocytes, no gene assigned. PMID 18844675, 1794262.
- Gliclazide [cytosol] <=> Gliclazide [endoplasmic reticulum]. GLZitr, no gene assigned.
- H+ + NADPH + O2 + Gliclazide => H2O + NADP+ + Methyl-hydroxy-gliclazide in the endoplasmic reticulum. oxidation of gliclazide to methyl-hydroxy-gliclazide in hepatocytes (EC 1.14.13.-, 1.14.14.1), encoded by CYP2C18 or CYP2C9 or CYP2C19. PMID 18204476, 1794262, 17517049, 8825191, 3984386.
- Methyl-hydroxy-gliclazide [endoplasmic reticulum] <=> Methyl-hydroxy-gliclazide [cytosol]. MHGLZitr, no gene assigned.
- ATP [cytosol] + H2O [cytosol] + Methyl-hydroxy-gliclazide [cytosol] => ADP [cytosol] + H+ [cytosol] + Pi [cytosol] + Methyl-hydroxy-gliclazide [extracellular]. excretion of Methyl-hydroxy-gliclazide into bile, no gene assigned. PMID 1794262.
- Methyl-hydroxy-gliclazide [cytosol] <=> Methyl-hydroxy-gliclazide [extracellular]. excretion of Methyl-hydroxy-gliclazide into hepatic vein, no gene assigned. PMID 8825191.
- ATP + lovastatin-hydroxyacid form => AMP + PPi + lovastatin lactone form in the cytosol. reconversion of open acid form to lactone form of lovastatin, no gene assigned. PMID 11560866, 7905377, 11950779.
- H2O + lovastatin lactone form => H+ + lovastatin-hydroxyacid form in the cytosol. conversion of pro-durg lovastatin to active hydroxyacid form in hepatocytes (EC 3.1.1.2), encoded by PON3. PMID 9929499, 15772423, 1929403.
- ATP [cytosol] + H2O [cytosol] + lovastatin-hydroxyacid form [cytosol] => ADP [cytosol] + H+ [cytosol] + Pi [cytosol] + lovastatin-hydroxyacid form [extracellular]. efflux of lovastatin acid by P-gp from the enterocytes into lumen (EC 7.6.2.2), encoded by ABCB1. PMID 20103563.
- lovastatin-hydroxyacid form [cytosol] <=> lovastatin-hydroxyacid form [endoplasmic reticulum]. LVSTACIDitr, no gene assigned.
- H+ + NADPH + O2 + lovastatin-hydroxyacid form => H2O + NADP+ + 6'-beta-hydroxy-lovastatin-acid form in the endoplasmic reticulum. cytochrome P450 (lovastatin-hydroxyacid form to 6'-beta-hydroxy-lovastatin-acid form) (EC 1.14.13.-, 1.14.14.1), encoded by CYP3A5 or CYP2C8 or CYP3A4. PMID 15998357.
- H+ + NADPH + O2 + lovastatin-hydroxyacid form => 2 H2O + NADP+ + 6'-exomethylene-lovastatin-acid form in the endoplasmic reticulum. cytochrome P450 (lovastatin-hydroxyacid form to 6'-exomethylene-lovastatin-acid form) (EC 1.14.13.-, 1.14.14.1), encoded by CYP3A5 or CYP2C8 or CYP3A4. PMID 15998357.
- ATP [cytosol] + H2O [cytosol] + lovastatin lactone form [cytosol] => ADP [cytosol] + H+ [cytosol] + Pi [cytosol] + lovastatin lactone form [extracellular]. efflux of lovastatin lactone by P-gp from the enterocytes into lumen (EC 7.6.2.2), encoded by ABCB1. PMID 20103563.
- lovastatin lactone form [extracellular] <=> lovastatin lactone form [cytosol]. uptake of lovastatin by enterocytes, no gene assigned. PMID 16714062.
- lovastatin lactone form [cytosol] <=> lovastatin lactone form [endoplasmic reticulum]. LVSTitr, no gene assigned.
- H+ + NADPH + O2 + lovastatin lactone form => H2O + NADP+ + 3''-hydroxy-lovastatin lactone form in the endoplasmic reticulum. oxidation of lovastatin to 3-hydroxy-lovastatin in hepatocytes (EC 1.14.13.-, 1.14.14.1), encoded by CYP3A5 or CYP2C8 or CYP3A4. PMID 1929403, 15998357, 11029845.
- 3''-hydroxy-lovastatin lactone form [endoplasmic reticulum] <=> 3''-hydroxy-lovastatin lactone form [cytosol]. 3HLVSTitr, no gene assigned.
- H+ + NADPH + O2 + lovastatin lactone form => H2O + NADP+ + 6'-beta-hydroxy-lovastatin lactone form in the endoplasmic reticulum. oxidation of lovastatin to 6-beta-hydroxy-lovastatin in hepatocytes (EC 1.14.13.-, 1.14.14.1), encoded by CYP3A5 or CYP2C8 or CYP3A4. PMID 1929403, 15998357, 11029845.
- H+ + NADPH + O2 + lovastatin lactone form => 2 H2O + NADP+ + 6'-exomethylene-lovastatin lactone form in the endoplasmic reticulum. oxidation of lovastatin to 6-exomethylene-lovastatin in hepatocytes (EC 1.14.13.-, 1.14.14.1), encoded by CYP3A5 or CYP2C8 or CYP3A4. PMID 1929403, 15998357, 11029845.
- Midazolam-glucuronide [cytosol] <=> Midazolam-glucuronide [extracellular]. efflux of midazolam-glucuronide into hepatic vein, no gene assigned. PMID 18256203, 7199324.
- Midazolam [extracellular] <=> Midazolam [cytosol]. uptake of midazolam by enterocytes, no gene assigned. PMID 17498391.
- ATP [cytosol] + H2O [cytosol] + Midazolam [cytosol] => ADP [cytosol] + H+ [cytosol] + Pi [cytosol] + Midazolam [extracellular]. efflux of midazolam by P-gp from the enterocytes into lumen (EC 7.6.2.2), encoded by ABCB1. PMID 12751631.
- Midazolam [cytosol] <=> Midazolam [endoplasmic reticulum]. MDZitr, no gene assigned.
- UDP-glucuronate + Midazolam => UDP + Midazolam-glucuronide in the endoplasmic reticulum. MDZGLChr, no gene assigned.
- Midazolam-glucuronide [endoplasmic reticulum] <=> Midazolam-glucuronide [cytosol]. MDZGLCitr, no gene assigned.
- Tacrolimus [extracellular] <=> Tacrolimus [cytosol]. uptake of tacrolimus by enterocytes, no gene assigned. PMID 12676880.
- ATP [cytosol] + H2O [cytosol] + Tacrolimus [cytosol] => ADP [cytosol] + H+ [cytosol] + Pi [cytosol] + Tacrolimus [extracellular]. efflux of tacrolimus into intestinal lumen by P-gp, encoded by ABCB1. https://link.springer.com/chapter/10.1007/978-1-4419-0840-7_2
- Tacrolimus [cytosol] <=> Tacrolimus [endoplasmic reticulum]. TACRitr, no gene assigned.